Ortholog: aromatic O-demethylase, reductase subunit
KEGG ortholog K23527
Symbol: gcoB
EC: 1.6.2.-

## Reactions catalysed
* o-Methoxyphenol + [Reduced NADPH---hemoprotein reductase] + Oxygen <=> Catechol + [Oxidized NADPH---hemoprotein reductase] + Formaldehyde + H2O (R12301)

## Pathways
* Aminobenzoate degradation (map00627)
* Microbial metabolism in diverse environments (map01120)

## Cross-references
* COG: COG0543 COG0633

## References
* Mallinson SJB et al. A promiscuous cytochrome P450 aromatic O-demethylase for lignin bioconversion. Nat Commun 9:2487 (2018) doi:10.1038/s41467-018-04878-2
